Reaction: 3 H(+) (MNXM1) + geranylgeranyl-bacteriochlorophyllide a (MNXM731877) + 3 NADPH (MNXM738702) = 3 NADP(+) (MNXM5) + bacteriochlorophyll a (MNXM730197)
Mass and charge balanced.

The same reaction in each source database:
- Rhea: bacteriochlorophyll a + 3 NADP(+) = geranylgeranyl-bacteriochlorophyllide a + 3 NADPH + 3 H(+)

Names: geranylgeranyl-bacteriochlorophyllide a reductase
EC numbers: 1.3.1.111 (geranylgeranyl-bacteriochlorophyllide a reductase)
Source identifiers: Rhea 41356
MetaNetX MNXR167990
